CK1A activity can be associated with the hallmarks of cancer
Casein Kinase 1α—A Target for Prostate Cancer Therapy?. Emma Lishman-Walker, et al. Cancers (Basel). 2024 Jul;16(13). PMC11240421, F5

CK1α activity can be associated with the hallmarks of cancer. Wnt and Hippo signalling cascades are frequently de-regulated in PCa and are linked to biological processes such as proliferation and regulation of cell death, CK1α in various other signalling pathways can also promote tumourigenesis. Created with BioRender.com

Automatic matches of the figure's words to Homo sapiens gene names (unchecked): TP53, TP63, TP73, NFKB1, WNT1, WNT2, WNT2B, WNT3, WNT3A, WNT4, WNT6, WNT7A, WNT7B, WNT8A, WNT8B, WNT9A, WNT9B, WNT10A, WNT10B, WNT11, WNT16, WNT5A, WNT5B, CSNK1A1, CDH1, FZR1, AKT1, AKT2, AKT3, BID, HIF1A
